Reaction: PMF [side 1] + L-isoleucine [side 2] = PMF [side 2] + L-isoleucine [side 1]
Mass and charge balanced. Transport between compartments.
Compounds:
- PMF (MNXM01; mnx:PMF), H, charge 1, SMILES [H+]
- L-isoleucine (MNXM728337; chebi:58045), C6H13NO2, charge 0, SMILES CC[C@H](C)[C@H]([NH3+])C(=O)[O-]

The same reaction in each source database:
- BiGG: H+ [cytosol] + L-Isoleucine [periplasm] = L-Isoleucine [cytosol] + H+ [periplasm]
- BiGG: H+ [cytosol] + L-Isoleucine [vacuole] = L-Isoleucine [cytosol] + H+ [vacuole]
- MetaCyc: L-isoleucine [inside] + H+ [outside] <=> L-isoleucine [outside] + H+ [inside]
- Rhea: L-isoleucine(in) + H(+)(out) = L-isoleucine(out) + H(+)(in)
- ModelSEED: H+ [outside] + L-Isoleucine [inside] = H+ [inside] + L-Isoleucine [outside]

Names: L-isoleucine transport out via proton antiport (periplasm); L isoleucine transport in via proton antiport vacuolar; L-isoleucine:proton antiport; L-isoleucine transport in via proton antiport (vacuolar); ILEt6; L-isoleucine transport in via proton antiport

Source identifiers: BiGG ILEt3pp, BiGG ILEt6, MetaCyc TRANS-RXN-281, Rhea 73283, ModelSEED rxn13321
MetaNetX MNXR100825
